uracil(in) = uracil(out)
Rhea reaction RHEA:69404

Participants:
- uracil (inside): CHEBI:17568; formula C4H4N2O2, charge 0; SMILES O=c1cc[nH]c(=O)[nH]1
- uracil (outside): CHEBI:17568; formula C4H4N2O2, charge 0; SMILES O=c1cc[nH]c(=O)[nH]1
Reaction SMILES (left to right): O=C1C=CNC(=O)N1>>O=C1C=CNC(=O)N1
Status: approved, transport across a membrane, chemically balanced.
Cross-references: Reactome R-HSA-109527.3; Reactome R-HSA-109529.3; EcoCyc TRANS-RXN0-560; MetaCyc TRANS-RXN0-560
Comment: 2021-11-10: no reaction in KEGG This reaction replaces RHEA:27318 that has a technical issue

Enzymes curated in Swiss-Prot (16 proteins, 7 organisms):
- Homo sapiens (Human): AQP9, Aquaporin-9 (O43315; curator inference; PMID:10564231); SLC29A2, Equilibrative nucleoside transporter 2 (Q14542; physiological direction left-to-right and right-to-left; experimental; PMID:21795683); SLC29A1, Equilibrative nucleoside transporter 1 (Q99808; experimental; PMID:21795683); SLC29A3, Equilibrative nucleoside transporter 3 (Q9BZD2; experimental; PMID:19164483)
- Plasmodium falciparum (isolate 3D7): NT1, Nucleoside transporter 1 (Q8IDM6; experimental; PMID:10861212)
- Bos taurus (Bovine): SLC29A3, Equilibrative nucleoside transporter 3 (A1A4N1; by similarity)
- Mus musculus (Mouse): Slc29a2, Equilibrative nucleoside transporter 2 (Q61672; physiological direction left-to-right and right-to-left; by similarity); Slc29a3, Equilibrative nucleoside transporter 3 (Q99P65; by similarity); Slc29a1, Equilibrative nucleoside transporter 1 (Q9JIM1; by similarity); Aqp9, Aquaporin-9 (Q9JJJ3; by similarity)
- Plasmodium berghei (strain Anka): NT1, Nucleoside transporter 1 (A0A509AYF4; physiological direction right-to-left; by similarity)
- Plasmodium vivax (strain Salvador I): NT1, Nucleoside transporter 1 (A5K8B0; physiological direction right-to-left; by similarity)
- Rattus norvegicus (Rat): Slc29a1, Equilibrative nucleoside transporter 1 (O54698; by similarity); Slc29a2, Equilibrative nucleoside transporter 2 (O54699; physiological direction left-to-right and right-to-left; by similarity); Aqp9, Aquaporin-9 (P56627; curator inference; PMID:9733774); Slc29a3, Equilibrative nucleoside transporter 3 (Q80WK7; by similarity)

Literature: PMID:9733774, PMID:20400551, PMID:10564231, PMID:10861212, PMID:12006583, PMID:21795683
